MNXR154133: Transport of 7-Ketolithocholate, Sodium Symport

Reaction: Na(+) (MNXM27) [side 1] + 7-Ketolithocholate (MNXM744476) [side 1] = Na(+) (MNXM27) [side 2] + 7-Ketolithocholate (MNXM744476) [side 2]
Mass and charge balanced. Transport between compartments.

The same reaction in each source database:
- BiGG 7KILTCHOLt (Transport of 7-Ketolithocholate, Sodium Symport): Sodium [extracellular] + 7-Ketolithocholate [extracellular] = Sodium [cytosol] + 7-Ketolithocholate [cytosol]
- VMH 7KILTCHOLt: Sodium [cytosol] + 7-Ketolithocholate [cytosol] => Sodium [extracellular] + 7-Ketolithocholate [extracellular]
